Organism: Homo sapiens
Source: CollecTRI2
Regulator class: other regulator or complex
Content: signed links from curated resources and from text mining of abstracts (ExTRI2); counts in brackets are statements of an increase or a decrease

Activated targets (5):
- ALPL (alkaline phosphatase, biomineralization associated): GOA
- CDH11 (cadherin 11): GOA
- DKK2 (dickkopf Wnt signaling pathway inhibitor 2): GOA
- ITGA10 (integrin subunit alpha 10): GOA
- SPP1 (secreted phosphoprotein 1): GOA

Repressed targets (4):
- PPARG (peroxisome proliferator activated receptor gamma): GOA
- FABP4 (fatty acid binding protein 4): GOA
- LPL (lipoprotein lipase): GOA
- ADIPOQ (adiponectin, C1Q and collagen domain containing): GOA

Regulator: LRP3 (LDL receptor related protein 3)
